Nbea (MGI:MGI:1347075)
Organism: Mus musculus
Type: Gene Ontology causal activity model

Annotated activities:
- Nbea acts causally upstream of or within protein targeting [PMID 11102458]
- Nbea acts causally upstream of or within hematopoietic stem cell homeostasis [PMID 26880577]
- Nbea acts causally upstream of or within intracellular protein localization [PMID 11102458]
- Nbea has protein kinase binding [PMID 11102458]